Physiological Functions of Caspases Beyond Cell Death
Physiological Functions of Caspases Beyond Cell Death. Thomas Q. Nhan, et al. Am J Pathol. 2006 Sep;169(3):729-737. PMC1698830, F1

A: C. elegans caspase pathway. Cell death is the genetically determined final event in differentiation for specific cells in the classical studies of C. elegans, as determined using genetic complementation. Four genes control this pathway: egl-1, ced-9, ced-4, and ced-3. Transcription-regulated synthesis of EGL-1 inhibits CED-9. Release of inhibition on CED-9 allows for oligomerization of CED-3 by CED-4. Activation of CED-3 leads to cell death by proteolysis and subsequent uptake by neighboring cells. The function of this pathway in C. elegans is limited to cell death based on studies of mutants with deficiency in these four genes. B:Mammalian caspase pathways. The mammalian caspase pathways are more complex than the canonical cell death pathway in C. elegans (A). The extrinsic pathway is a receptor-mediated activation of initiator caspases that requires adaptors. The exact stoichiometry of activating (FADD) and inhibitory (FLIP) adaptors is not known. Active initiator caspases subsequently cleave and activate effector caspases. As discussed in the text, the set of critical caspase substrate to mediate cell death has not been identified. The second, or intrinsic, pathway is initiated by damage to mitochondria or other organelles leading to activation of caspases. The homologs of C. elegans CED-9 and EGL-1 are the BH4- and BH3-containing proteins of the Bcl-2 family members in mammals. The function of these Bcl-2 members is to regulate mitochondrial integrity and disruption of mitochondrial membranes leading to release of the CED-4 homolog, APAF-1, and cytochrome c for assembly of apoptosome to activate caspase-9. Activated caspase-9, in turn, cleaves and activates effector caspases. Other mitochondrial proteins can be released to amplify caspase activation or for caspase-independent cell death as discussed in the text.

Text mining of the figure suggests these Caenorhabditis elegans genes: ced-4, egl-1, ced-3, ced-9
